Caption: Adipose-brain crosstalk via leptin signaling in mammals and Drosophila. A, Top: In mammals, leptin is secreted by adipocytes and acts on the brain, primarily the hypothalamus, to regulate energy balance and appetite. Bottom: In Drosophila, the fat body serves as the adipose equivalent and communicates with the brain via Unpaired 2 (Upd2), an ancient JAK-STAT ligand that functions as a satiety signal. B, Leptin signals through its receptor (LepR) on target neurons, activating the JAK-STAT pathway and leading to STAT-dependent transcriptional responses that suppress food intake
Paper: Advances in Adipose Tissue Biology. Silvia Corvera, et al. Endocr Rev. 2026 Jan 13;47(1). PMC12893330, F2
Pathway figure: Adipose-brain crosstalk via leptin signaling in mammals and Drosophila
